Regulon: PAS_chr2-1_0757 regulon
Species: Komagataella phaffii GS115
Database: YEASTRACT+
Systematic name: PAS_chr2-1_0757
Product: Zinc cluster transcriptional activator
Targets: 5 genes: 0 with DNA binding evidence, 5 with expression evidence, 0 with both
Sign: positive means that the factor raises the gene's expression

RT-PCR WT vs TF deletion mutant (indirect evidence; PMID 33725138). Strain P. pastoris CBS7435. Condition: Ethanol as carbon source. Genes regulated, sign not stated (5):
PAS_chr1-4_0338, PAS_chr2-1_0472, PAS_chr2-1_0853, PAS_chr2-1_0767, PAS_chr4_0191

RT-PCR WT vs TF deletion mutant (indirect evidence; PMID 33725138). Strain P. pastoris CBS7435. Condition: Methanol. Genes regulated, sign not stated (4):
PAS_chr1-4_0338, PAS_chr2-1_0853, PAS_chr2-1_0767, PAS_chr4_0191

RT-PCR - wt vs TF overexpression (indirect evidence; PMID 33725138). Strain P. pastoris CBS7435. Condition: Methanol. Genes regulated, sign not stated (3):
PAS_chr1-4_0338, PAS_chr2-1_0472, PAS_chr4_0191
